# PipR regulon

Organism: Streptococcus agalactiae 2603V/R
Source: RegPrecise 3
Regulator type: Transcription factor
Size: 2 genes in 2 operons
Method: comparative genomics reconstruction; positions are relative to the first gene's start codon

Regulated operons:
- pip. Sites: TTTAAACACAGTGTCCAAA at -108 (score 5.9); AATGAACAATATGTCCAAA at -31 (score 5.4). Genes: pip (SAG2134): Phage infection protein.
- pipR. Sites: TTTGGACATATTGTTCATT at -126 (score 5.4); TTTGGACACTGTGTTTAAA at -49 (score 5.9). Genes: pipR (SAG2135): Transcriptional regulator, TetR family.

Biological process: Phage infection protein
Regulator family: TetR
Regulator locus tag: SAG2135
Regulog: PipR - Streptococcaceae
